3-hydroxyquinaldate adenylate (cpd32347) in ModelSEED biochemistry

formula C20H18N6O9P, charge -1, mass 517.371; SMILES Nc1ncnc2c1ncn2[C@@H]1O[C@H](COP(=O)([O-])OC(=O)c2nc3ccccc3cc2O)[C@@H](O)[C@H]1O; InChIKey IINMNZBGBQCPID-BGIGGGFGSA-M

MetaCyc CPD-18559

Formed in:
- ATP + 3-Hydroxyquinaldic acid => PPi + 3-hydroxyquinaldate adenylate (rxn42858)
Consumed in:
- ACP + 3-hydroxyquinaldate adenylate <=> AMP + H+ + 3-hydroxyquinaldyl-ACP (rxn43328)